ZNF460
Organism: Homo sapiens
Identifier: Q14592
Protein name: Zinc finger protein 460

Regulation collected from pathway and interaction resources:
ATM (Serine-protein kinase ATM) acts on ZNF460 [SPIKE; PMID 17525332]
Transcription factors without a cited paper, each regulates transcription of ZNF460: STAT1 [KEGG, PAZAR, DoRothEA confidence A]
Binding partners, no direction known: TRIM41 [HINT, HuRI, IntAct; PMID 33961781, 32296183]

Intercellular roles and location: intracellular